aspartate transcarbamylase

Organism: Escherichia coli K-12
Cofactors: Adenosine triphosphate

Reactions catalysed:
Carbamoyl phosphate + L-Aspartic acid => Phosphate + Hydrogen Ion +  N-carbamoyl-L-aspartate

Subunits:
Aspartate carbamoyltransferase catalytic chain (pyrB, UniProt P0A786), 6 copies, EC 2.1.3.2. Involved in carboxyl- or carbamoyltransferase activity. Carbamoyl phosphate + L-aspartate = phosphate + N-carbamoyl-L-aspartate.
Aspartate carbamoyltransferase regulatory chain (pyrI, UniProt P0A7F3), 6 copies. Involved in 'de novo' pyrimidine base biosynthetic process. Involved in allosteric regulation of aspartate carbamoyltransferase.